Pathway figure: Aflatoxin B1 invokes apoptosis via death receptor pathway in hepatocytes
Paper: Aflatoxin B1 invokes apoptosis via death receptor pathway in hepatocytes. Muhammad Jameel Mughal, et al. Oncotarget. 2017 Jan 31;8(5):8239-8249. PMC5352397, Figure 5
Possible Homo sapiens genes, matched automatically to the figure's text: CAT, CASP3, TNF, CCL21, SOD1, XIAP, SOD3, SOD2, FASLG, TRAF2

Caption: . Schematic representation of Aflatoxin B1 induced apoptosis through Death Receptor Signaling.
